Caption: Protein catabolism pathway of colonic microorganisms. Amino acids produced by microbial metabolism can be directly used by microorganisms to synthesize bacterial protein, and can also enter the catabolic pathway, which is the primary metabolic mode of amino acids in the colon. In microbial metabolism, most amino acids produce corresponding ketoacids or saturated fatty acids through transamination or deamination such as short-chain fatty acids, organic acids, ethanol, H2, and CO2. Some amino acids are metabolized into biogenic amines by decarboxylation. Many complex amino acids, such as aromatic amino acids, do not occur only in the above general reactions. They can be metabolized by a series of reactions such as fission, deamination, decarboxylation, oxidation, and reduction to produce various indoles and phenols.
Paper: Mutual interaction between gut microbiota and protein/amino acid metabolism for host mucosal immunity and health. Liuting Wu, et al. Anim Nutr. 2021 Mar;7(1):11-16. PMC8110859, F1
Pathway figure: Mutual interaction between gut microbiota and protein/amino acid metabolism for host mucosal immunity and health
